Organism: Pongo abelii (Sumatran orangutan) (Pongo pygmaeus abelii)

Member: Ribulose-phosphate 3-epimerase, gene RPE, UniProt Q5R5Y2, EC 5.1.3.1
  D-ribulose 5-phosphate = D-xylulose 5-phosphate [RHEA:13677]
  Cofactors: Fe(2+), Mn(2+), Zn(2+), Co(2+)
  Function: Catalyzes the reversible epimerization of D-ribulose 5-phosphate to D-xylulose 5-phosphate.
  Evidence for the pathway: by similarity

Pathway: Carbohydrate degradation in Pongo abelii (Sumatran orangutan) (Pongo pygmaeus abelii).
